Paper: PMC4539064
Pathway figure: In detailed study, Tamaru documented an interesting dichotomy between inverse demand hetero-[4 + 2] and [2 + 2] cycloadditions of allenamides ()
